Reaction: zealexin A3 (MNXM22482) = zealexin A1 (MNXM7886)
Not balanced or not checked.
Compounds:
- zealexin A3 (MNXM22482; metacycM:CPD-13571), C15H21O3, charge -1, SMILES CC1(C)CCC=C([C@@H]2CC=C(C(=O)[O-])CC2)[C@H]1O
- zealexin A1 (MNXM7886; chebi:141852), C15H21O2, charge -1, SMILES CC1(C)CCC=C([C@@H]2CC=C(C(=O)[O-])CC2)C1

The same reaction in each source database:
- MetaCyc: zealexin A1 => zealexin A3
- ModelSEED: 4-(5,5-dimethylcyclohex-1-en-1-yl)-cyclohex-1-ene-1-carboxylic acid = -4-(6-hydroxy-5,5-dimethylcyclohex-1-en-1-yl)cyclohex-1-ene-1-carboxylic acid

Names: RXN-12607.c

Source identifiers: MetaCyc RXN-12607, ModelSEED rxn23040
MetaNetX MNXR117659
